Proposed sonochemical degradation pathway for bisphenol A under dual frequency irradiation, derived from experimental mass spectrometry peaks and reported mechanisms in the literature
Sonochemical degradation of bisphenol A: A synergistic dual-frequency ultrasound approach. Shaun Fletcher, et al. Ultrason Sonochem. 2025 Sep;120(NA). PMC12341535, F4

A proposed sonochemical degradation pathway for bisphenol A under dual frequency irradiation, derived from experimental mass spectrometry peaks and reported mechanisms in the literature. The intermediate species are grouped generally into hydroxylation processes (radical mechanisms, shown in burgundy) and fragmentations (thermally-driven mechanisms, shown in blue). (For interpretation of the references to colour in this figure legend, the reader is referred to the web version of this article.)
